MNXR171375: reaction in the MetaNetX namespace

Reaction: (2S)-2-amino-4-{[(1S)-1-carboxy-2-(1H-imidazol-4-yl)ethyl]amino}butanoate + 2-oxoglutarate + H(+) + NADPH = pseudopaline + NADP(+) + H2O
Mass and charge balanced.
Compounds:
- (2S)-2-amino-4-{[(1S)-1-carboxy-2-(1H-imidazol-4-yl)ethyl]amino}butanoate (MNXM1100641; chebi:143196), C10H16N4O4, charge 0, SMILES [NH3+][C@@H](CC[NH2+][C@@H](CC1=CNC=N1)C(=O)[O-])C(=O)[O-]
- 2-oxoglutarate (MNXM1368744; chebi:16810), C5H4O5, charge -2, SMILES O=C([O-])CCC(=O)C(=O)[O-]
- H(+) (MNXM1; mnx:PROTON), H, charge 1, SMILES [H+]
- NADPH (MNXM738702; chebi:57783), C21H26N7O17P3, charge -4, SMILES NC(=O)C1=CN([C@@H]2O[C@H](COP(=O)([O-])OP(=O)([O-])OC[C@H]3O[C@@H](N4C=NC5=C4N=CN=C5N)[C@H](OP(=O)([O-])[O-])[C@@H]3O)[C@@H](O)[C@H]2O)C=CC1
- pseudopaline (MNXM1100748; chebi:143198), C15H20N4O8, charge -2, SMILES O=C([O-])CCC([NH2+][C@@H](CC[NH2+][C@@H](CC1=CNC=N1)C(=O)[O-])C(=O)[O-])C(=O)[O-]
- NADP(+) (MNXM5; chebi:58349), C21H25N7O17P3, charge -3, SMILES NC(=O)C1=CC=C[N+]([C@@H]2O[C@H](COP(=O)([O-])OP(=O)([O-])OC[C@H]3O[C@@H](N4C=NC5=C4N=CN=C5N)[C@H](OP(=O)([O-])[O-])[C@@H]3O)[C@@H](O)[C@H]2O)=C1
- H2O (WATER; mnx:WATER), H2O, charge 0, SMILES [H]O[H]
EC numbers: 1.5.1

The same reaction in each source database:
- MetaCyc RXN-19825: pseudopaline + H2O + NADP+ <= N-[(3S)-3-amino-3-carboxypropyl]-L-histidine + 2-oxoglutarate + NADPH + H+
- Rhea 59784: pseudopaline + NADP(+) + H2O = (2S)-2-amino-4-{[(1S)-1-carboxy-2-(1H-imidazol-4-yl)ethyl]amino}butanoate + 2-oxoglutarate + NADPH + H(+)
- ModelSEED rxn45895: H2O + NADP + pseudopaline = NADPH + 2-Oxoglutarate + H+ + (2S)-2-amino-4-{[(1S)-1-carboxy-2-(1H-imidazol-4-yl)ethyl]amino}butanoate
